An enzyme class
Reactions measured:
- alpha-D-Glucose 6-phosphate <-> beta-D-Glucose 6-phosphate

EC 5.1.3.15, glucose-6-phosphate 1-epimerase (SABIO-RK enzyme)
Other names: D-glucose-6-phosphate 1-epimerase
Class: Isomerases > Racemases and epimerases > Acting on carbohydrates and derivatives